Nucleobindin-1 (gene NUCB1, UniProt Q02818, HMDBP07855, locus 19q13.33); also called CALNUC

Organism: Homo sapiens
Location: Cytoplasm; Peripheral membrane protein; Golgi apparatus; Lumenal side; cis-Golgi network membrane
General function: Involved in calcium ion binding
Specific function: Major calcium-binding protein of the Golgi. May have a role in calcium homeostasis

Associated metabolites:
Calcium

Gene Ontology:
Function: ion binding; calcium ion binding; binding; metal ion binding; cation binding

References:
PMID 14702039, PMID 15489334, PMID 17525332, PMID 18083107, PMID 1520323, PMID 8661046, PMID 7589456, PMID 15287731